Curated chemical-gene interactions, Comparative Toxicogenomics Database
Organism: Danio rerio

Interactions in context:
- the compound inhibits the reaction [[6-fluorotestosterone co-treated with Norgestrel] binds to and results in increased activity of AR protein] (PMID 33049310)
- the compound binds to and results in increased activity of ESR2A protein (PMID 33049310)
- the compound binds to and results in increased activity of ESR2B protein (PMID 33049310)
- the compound binds to and results in increased activity of PPARG protein (PMID 33049310)

Compound: 17 alpha-Hydroxyprogesterone Caproate (MeSH D000077713)
